# ceramide:phosphatidylcholine cholinephosphotransferase
KEGG reaction R08969

## Equation
N-Acylsphingosine + Phosphatidylcholine <=> Sphingomyelin + 1,2-Diacyl-sn-glycerol

## Compounds
- Phosphatidylcholine (C00157, C10H18NO8PR2)
- N-Acylsphingosine (C00195, C19H36NO3R)
- Sphingomyelin (C00550, C24H49N2O6PR)
- 1,2-Diacyl-sn-glycerol (C00641, C5H6O5R2)

## Substrate-product pairs
- Phosphatidylcholine / 1,2-Diacyl-sn-glycerol (RC00017)
- N-Acylsphingosine / Sphingomyelin (RC00017)

## Pathways
- Sphingolipid metabolism (map00600)
- Metabolic pathways (map01100)

## Enzymes
- sphingomyelin synthase (EC 2.7.8.27)

## Orthologs
- sphingomyelin synthase / ceramide phosphoethanolamine synthase / phosphatidylethanolamine phospholipase C (SGMS, K04714): human SGMS2, SGMS1

## Cross-references
- RHEA: 18768
